Data on one enzyme class from the literature (BRENDA)

Natural substrates and products:
- ATP + UDP-N-acetyl-alpha-D-muramoyl-L-alanine + L-glutamate -> ADP + phosphate + UDP-N-acetyl-alpha-D-muramoyl-L-alanyl-L-glutamate; Xanthomonas oryzae, Xanthomonas oryzae MAFF311018, Pseudomonas aeruginosa [Ogasawara 2018, Feng 2017, Paradis-Bleau 2006]

Cofactors:
- ATP; Xanthomonas oryzae [Ogasawara 2018, Feng 2017]

Metals and ions:
- Mg2+ (required); Xanthomonas oryzae [Ogasawara 2018, Feng 2017]

Inhibitors (-):
- 12 mers MurDp2 peptide; Pseudomonas aeruginosa [Paradis-Bleau 2006]
- C-7-C mers MurDp1 peptide; Pseudomonas aeruginosa [Paradis-Bleau 2006]

IC50:
- 0.004 mM for C-7-C mers MurDp1 peptide (at pH 8.0 and 37°C); Pseudomonas aeruginosa [Paradis-Bleau 2006]
- 15 mM for 12 mers MurDp2 peptide (at pH 8.0 and 37°C); Pseudomonas aeruginosa [Paradis-Bleau 2006]

Localisation:
- cell wall; Pseudomonas aeruginosa [Paradis-Bleau 2006]

Subunits:
- x * 51000, SDS-PAGE; Pseudomonas aeruginosa [Paradis-Bleau 2006]

Cloning:
- expressed in Escherichia coli WM335 cells; Xanthomonas oryzae [Ogasawara 2018, Feng 2017]

Enzyme: EC 6.3.2.53: UDP-N-acetylmuramoyl-L-alanine-L-glutamate ligase.
MetaCyc pathways: UDP-N-acetylmuramoyl-pentapeptide biosynthesis III (meso-diaminopimelate containing)
Protein:
- Xanthomonas oryzae, Xanthomonas oryzae MAFF311018, Pseudomonas aeruginosa [Ogasawara 2018, Feng 2017, Paradis-Bleau 2006]
Names used:
- MurD; Xanthomonas oryzae, Pseudomonas aeruginosa [Feng 2017, Paradis-Bleau 2006]
- murD2; Xanthomonas oryzae [Ogasawara 2018]
- UDP-MurNAc-L-Ala-D-Glu synthetase; Xanthomonas oryzae [Feng 2017]
- UDP-MurNAc-L-Ala-L-Glu synthetase; Xanthomonas oryzae [Ogasawara 2018]
- UDP-N-acetylmuramyl-L-alanine:D-glutamate ligase; Pseudomonas aeruginosa [Paradis-Bleau 2006]
- XOO_1320; Xanthomonas oryzae [Ogasawara 2018, Feng 2017]

References:
[Ogasawara 2018] Ogasawara, Y.; Dairi, T. Peptide epimerization machineries found in microorganisms (2018), Front. Microbiol., 9, 156 .
[Feng 2017] Feng, R.; Satoh, Y.; Ogasawara, Y.; Yoshimura, T.; Dairi, T. A glycopeptidyl-glutamate epimerase for bacterial peptidoglycan biosynthesis (2017), J. Am. Chem. Soc., 139, 4243-4245 .
[Paradis-Bleau 2006] Paradis-Bleau, C.; Beaumont, M.; Boudreault, L.; Lloyd, A.; Sanschagrin, F.; Bugg, T.D.; Levesque, R.C. Selection of peptide inhibitors against the Pseudomonas aeruginosa MurD cell wall enzyme (2006), Peptides, 27, 1693-1700 .